Pathway: glycerophospholipid metabolism
Organism: Salmonella paratyphi C (strain RKS4594)

Class: Membrane lipid metabolism

Member: Glycerol-3-phosphate dehydrogenase [NAD(P)+], gene gpsA (SPC_3782), UniProt C0Q1U2, EC 1.1.1.94
  dihydroxyacetone phosphate + NADH + H(+) => sn-glycerol 3-phosphate + NAD(+) [RHEA:11092]
  dihydroxyacetone phosphate + NADPH + H(+) => sn-glycerol 3-phosphate + NADP(+) [RHEA:11096]
  Location: Cytoplasm
  Evidence for the pathway: by sequence model
